# alpha-N-acetylneuraminate alpha-2,8-sialyltransferase
EC 2.4.99.8
Class: Transferases > Glycosyltransferases > Transferring other glycosyl groups
Systematic name: CMP-N-acetylneuraminate:alpha-N-acetylneuraminyl-(2->3)-beta-D-galactoside alpha-(2->8)-N-acetylneuraminyltransferase
Also called: cytidine monophosphoacetylneuraminate-ganglioside GM3; alpha-2,8-sialyltransferase; ganglioside GD3 synthase; ganglioside GD3 synthetase sialyltransferase; CMP-NeuAc:LM1(alpha2-8) sialyltranferase; GD3 synthase; SAT-2

Reaction
CMP-N-acetylneuraminate + alpha-N-acetylneuraminyl-(2->3)-beta-D-galactosyl-R = CMP + alpha-N-acetylneuraminyl-(2->8)-alpha-N-acetylneuraminyl-(2->3)-beta-D-galactosyl-R

Reactions in KEGG
CMP-N-acetylneuraminate + alpha-N-Acetylneuraminyl-2,3-beta-D-galactosyl-R <=> CMP + alpha-N-Acetylneuraminyl-2,8-alpha-N-acetylneuraminyl-2,3-beta-D-galactosyl-R (R04564)
CMP-N-acetylneuraminate + GM3 <=> CMP + GD3 (R04583)
CMP-N-acetylneuraminate + GM3 <=> CMP + GD3 (R05940)
CMP-N-acetylneuraminate + GD3 <=> CMP + GT3 (R05947)
CMP-N-acetylneuraminate + Sialyl-3-paragloboside <=> CMP + 3',8'-LD1 (R06032)
CMP-N-acetylneuraminate + N-Acetyl-D-galactosaminyl-(N-acetylneuraminyl)-D-galactosyl-D-glucosylceramide <=> CMP + GD2 (R04632)
CMP-N-acetylneuraminate + D-Galactosyl-N-acetyl-D-galactosaminyl-(N-acetylneuraminyl)-D-galactosyl-D-glucosylceramide <=> CMP + GD1b (R04649)
CMP-N-acetylneuraminate + N-Acetylneuraminyl-D-galactosyl-N-acetyl-D-galactosaminyl-(N-acetylneuraminyl)-D-galactosyl-D-glucosylceramide <=> CMP + GT1b (R04661)
CMP-N-acetylneuraminate + GT1a <=> CMP + GQ1 (R05113)
CMP-N-acetylneuraminate + GT1a <=> CMP + GQ1b (R05995)
CMP-N-acetylneuraminate + GD1a <=> CMP + GT1b (R06000)
CMP-N-acetylneuraminate + GM1 <=> CMP + GD1b (R06005)
CMP-N-acetylneuraminate + GM2 <=> CMP + GD2 (R06009)

Substrates
CMP-N-acetylneuraminate; alpha-N-acetylneuraminyl-(2->3)-beta-D-galactosyl-R

Products
CMP; alpha-N-acetylneuraminyl-(2->8)-alpha-N-acetylneuraminyl-(2->3)-beta-D-galactosyl-R

Pathways
Glycosphingolipid biosynthesis - lacto and neolacto series (ec00601)
Glycosphingolipid biosynthesis - globo and isoglobo series (ec00603)
Glycosphingolipid biosynthesis - ganglio series (ec00604)
Metabolic pathways (ec01100)

Comment
Gangliosides act as acceptors.

History
EC 2.4.99.8 created 1984, modified 1986

References
Eppler CM et al. Ganglioside biosynthesis in rat liver: alteration of sialyltransferase activities by nucleotides. Biochim Biophys Acta 619:332-43 (1980) PMID:7407217
Higashi H et al. Biosynthesis in vitro of disialosylneolactotetraosylceramide by a solubilized sialyltransferase from embryonic chicken brain. J Biol Chem 260:824-8 (1985) PMID:3838172
McCoy RD et al. CMP-NeuNAc:poly-alpha-2,8-sialosyl sialyltransferase and the biosynthesis of polysialosyl units in neural cell adhesion molecules. J Biol Chem 260:12695-9 (1985) PMID:4044605
Yohe HC and Yu RK. In vitro biosynthesis of an isomer of brain trisialoganglioside, GT1a. J Biol Chem 255:608-13 (1980) PMID:6766128
